Pathway: glycogen biosynthesis
Organism: Geotalea daltonii (strain DSM 22248 / JCM 15807 / FRC-32) (Geobacter daltonii)

Class: Glycan biosynthesis

Member: Glycogen synthase, gene glgA (Geob_1010), UniProt B9M2J2, EC 2.4.1.21
  [(1->4)-alpha-D-glucosyl](n) + ADP-alpha-D-glucose = [(1->4)-alpha-D-glucosyl](n+1) + ADP + H(+) [RHEA:18189]
  Evidence for the pathway: by sequence model
